Cell cycle proteins: Linking the cell cycle to tumors
Cell cycle proteins: Linking the cell cycle to tumors. JIE ZHONG, et al. Oncol Res. 2025;33(6). PMC12144634, F4

DNA damage response signaling pathways. Activation of the ATM-CHK2-P53 signaling pathway inhibits CDK2 expression, which affects progression from G1 to S phase. Activation of the ATR-CHK1-WEE1 signaling pathway inhibits CDK1 expression, which affects progression from G2 to M phase

Text mining of the figure suggests these Homo sapiens genes: ATM, ATR, WEE1, PLK1, CDK1, CDK2
